MNXR180854: triacylglycerol acylhydrolase (18:1(9Z)/18:1(11Z)/16:0)

Reaction: hexadecanoate (MNXM108) + 1,2-Diacyl-sn-glycerol (1-(9Z)-octadecenoyl,2-(11Z)-octadecenoyl, 18:1(9Z)/18:1(11Z)) (MNXM145573) = Triacylglycerol (18:1(9Z)/18:1(11Z)/16:0) (MNXM728649) + H2O (WATER)
Not balanced or not checked.
Compounds:
- hexadecanoate (MNXM108; chebi:7896), C16H31O2, charge -1, SMILES CCCCCCCCCCCCCCCC(=O)[O-]
- 1,2-Diacyl-sn-glycerol (1-(9Z)-octadecenoyl,2-(11Z)-octadecenoyl, 18:1(9Z)/18:1(11Z)) (MNXM145573; biggM:12dgr1819Z18111Z)
- Triacylglycerol (18:1(9Z)/18:1(11Z)/16:0) (MNXM728649; seedM:cpd30593)
- H2O (WATER; mnx:WATER), H2O, charge 0, SMILES [H]O[H]

The same reaction in each source database:
- ModelSEED rxn35123 (triacylglycerol acylhydrolase (18:1(9Z)/18:1(11Z)/16:0); R_TAGAH1819Z18111Z160): H2O + Triacylglycerol (18:1(9Z)/18:1(11Z)/16:0) = H+ + Palmitate + 1,2-Diacyl-sn-glycerol (1-(9Z)-octadecenoyl,2-(11Z)-octadecenoyl, 18:1(9Z)/18:1(11Z))
